# MAGE-like protein 2
KEGG ortholog K23950
Symbol: MAGEL2

## Genes in model organisms
* Homo sapiens (human): MAGEL2
* Mus musculus (house mouse): Magel2
* Rattus norvegicus (rat): Magel2
